Curated chemical-gene interactions, Comparative Toxicogenomics Database
Organism: Rattus norvegicus

Effects on cell and tissue processes:
- [Amiodarone affects carnitine metabolic process] which results in increased abundance of the compound, in Liver (PMID 32084307)
- [Cisplatin affects carnitine metabolic process] which results in decreased abundance of the compound, in Serum (PMID 39182635)
- [nonylphenol affects fatty acid metabolic process] which results in increased abundance of the compound, in Urine (PMID 29641977)
- [Plant Extracts affects metabolic process] which results in decreased abundance of the compound, in Serum (PMID 34089294)

Compound: octanoylcarnitine (MeSH C008698)
